Relations of Homo sapiens FAM224A in Comparative Toxicogenomics Database, through Pathway Commons

FAM224A is affected by benzo[a]pyrene [PMID 27901495]; valproic acid [PMID 29154799].